S4-synectin-RhoGDI1 complex
Organism: Mus musculus
Source: CORUM 5.0

Subunits:
- Gipc1
- Rhog
- Sdc4